MNXR194288: reaction in the MetaNetX namespace

Reaction: holo-[ACP] + (3E,5S)-3-[(2E,4E,8S,10E,12Z)-1-hydroxy-4,8-dimethyltetradeca-2,4,10,12-tetraen-1-ylidene]-5-[(4-hydroxyphenyl)methyl]pyrrolidine-2,4-dione = N-[(4E,6E,10S,12Z,14E)-6,10-dimethyl-3-oxohexadeca-4,6,12,14-tetraenoyl]-L-tyrosyl-[ACP]
Not balanced or not checked.
Compounds:
- holo-[ACP] (MNXM1091285; rheaG:9685)
- (3E,5S)-3-[(2E,4E,8S,10E,12Z)-1-hydroxy-4,8-dimethyltetradeca-2,4,10,12-tetraen-1-ylidene]-5-[(4-hydroxyphenyl)methyl]pyrrolidine-2,4-dione (MNXM1119281; chebi:155890), C27H32NO4, charge -1, SMILES C/C=C\C=C\C[C@@H](C)CC/C=C(C)/C=C/C([O-])=C1\C(=O)N[C@@H](CC2=CC=C(O)C=C2)C1=O
- N-[(4E,6E,10S,12Z,14E)-6,10-dimethyl-3-oxohexadeca-4,6,12,14-tetraenoyl]-L-tyrosyl-[ACP] (MNXM1135004; rheaG:16623)

The same reaction in each source database:
- Rhea 64548: N-[(4E,6E,10S,12Z,14E)-6,10-dimethyl-3-oxohexadeca-4,6,12,14-tetraenoyl]-L-tyrosyl-[ACP] = (3E,5S)-3-[(2E,4E,8S,10E,12Z)-1-hydroxy-4,8-dimethyltetradeca-2,4,10,12-tetraen-1-ylidene]-5-[(4-hydroxyphenyl)methyl]pyrrolidine-2,4-dione + holo-[ACP] + H(+)
